Effect of Interventions in WNT Signaling on Healing of Cardiac Injury: A Systematic Review
Effect of Interventions in WNT Signaling on Healing of Cardiac Injury: A Systematic Review. Evangelos P. Daskalopoulos, et al. Cells. 2021 Feb;10(2):207. PMC7912185, F2

Schematic overview of the four levels in the WNT signaling pathway that we distinguished in our analysis: ligand level, receptor level, destruction complex level and nuclear level. In the lower part of the figure, the articles included in this systematic review are listed according to the level of intervention. Abbreviations: AAV9: Adeno associated virus serotype 9; Ad: adenovirus; βcat: β-catenin; DKK: Dickkopf; Dvl: dishevelled; FZD: frizzled; GSK3: glycogen synthase kinase-3; KO: knockout; LRP: LDL receptor-related protein; sFRP: secreted frizzled-related protein; WIF: WNT inhibitory factor; Wls: Wntless.

Text mining of the figure suggests these Homo sapiens genes: TG, WNT10B, SFRP1, SFRP2, SFRP4, WIF1, DKK1, DKK2, DKK3, LRP6, LRP5, APC, BCL9, CTNNB1
Text mining of the figure suggests these Mus musculus genes: Tg, Wnt10b, Fzd1, Sfrp1, Sfrp2, Sfrp4, Wif1, Dkk1, Dkk2, Dkk3, Lrp6, Lrp5, Apc, Bcl9, Ctnnb1
